MNXR205496: reaction in the MetaNetX namespace

Reaction: (3Z)-dodecenoyl-CoA (MNXM1103969) + acetyl-CoA (MNXM1104266) = 3-Oxomyrist-5-Enoyl Coenzyme A (MNXM1560526) + CoA (MNXM727276)
Mass and charge balanced.

The same reaction in each source database:
- VMH HMR_3237: Coenzyme A + 3-Oxomyrist-5-Enoyl Coenzyme A => Acetyl-CoA + cis-dodec-3-enoyl-CoA(4-)
- VMH HMR_3353: Coenzyme A + 3-Oxomyrist-5-Enoyl Coenzyme A => Acetyl-CoA + cis-dodec-3-enoyl-CoA(4-)
